MNXR206292: reaction in the MetaNetX namespace

Reaction: 1-Pentadecanoylglycerophosphoethanolamine (C15:0 Pe) [side 1] = 1-Pentadecanoylglycerophosphoethanolamine (C15:0 Pe) [side 2]
Mass and charge balanced. Transport between compartments.

The same reaction in each source database:
- VMH PE15_HSt1e: 1-Pentadecanoylglycerophosphoethanolamine (C15:0 Pe) [extracellular] => 1-Pentadecanoylglycerophosphoethanolamine (C15:0 Pe) [cytosol]
